Undecaprenyl-diphospho-N-acetylmuramoyl-(N-acetylglucosamine)-L-alanyl-gamma-D-glutamyl-L-lysyl-D-alanyl-D-alanine (cpd03491) in ModelSEED biochemistry

formula C94H153N8O26P2, charge -3, mass 1871.0; SMILES CC(=O)N[C@H]1[C@H](O[C@H]2[C@H](O[C@H](C)C(=O)N[C@@H](C)C(=O)N[C@H](CCC(=O)N[C@@H](CCCC[NH3+])C(=O)N[C@H](C)C(=O)N[C@H](C)C(=O)[O-])C(=O)[O-])[C@@H](NC(C)=O)[C@@H](OP(=O)([O-])OP(=O)([O-])OC/C=C(/C)CC/C=C(/C)CC/C=C(/C)CC/C=C(/C)CC/C=C(/C)CC/C=C(/C)CC/C=C(/C)CC/C=C(/C)CC/C=C(\C)CC/C=C(\C)CCC=C(C)C)O[C@@H]2CO)O[C@H](CO)[C@@H](O)[C@@H]1O; InChIKey ULXTYUPMJXVUHQ-OVTFQNCVSA-K

Synonyms: GlcNAc-(1->4)-Mur2Ac(oyl-L-Ala-gamma-D-Glu-L-Lys-D-Ala-D-Ala)-diphosphoundecaprenol; N-[(4R)-4-({N-[(2R)-2-{[(2R,3R,4R,5S,6R)-3-acetamido-5-{[(2S,3R,4R,5S,6R)-3-acetamido-4,5-dihydroxy-6-(hydroxymethyl)tetrahydro-2H-pyran-2-yl]oxy}-6-(hydroxymethyl)-2-({[({[(2Z,6Z,10Z,14Z,18Z,22Z,26Z,30Z,34E,38E)-3,7,11,15,19,23,27,31,35,39,43-undecamethyltetratetraconta-2,6,10,14,18,22,26,30,34,38,42-undecaen-1-yl]oxy}phosphinato)oxy]phosphinato}oxy)tetrahydro-2H-pyran-4-yl]oxy}propanoyl]-L-alanyl}amino)-4-carboxylatobutanoyl]-6-azaniumyl-L-norleucyl-N-[(1R)-1-carboxylatoethyl]-D-alaninamide; Undecaprenyl-diphospho-N-acetylmuramoyl-(N-acetylglucosamine)-L- alanyl-gamma-D-glutamyl-L-lysyl-D-alanyl-D-alanine; beta-D-GlcNAc-(1->4)-Mur2Ac(oyl-L-Ala-gamma-D-Glu-L-Lys-D-Ala-D-Ala)-di-trans,octa-cis-undecaprenyl diphosphate; undecaprenyldiphosphonato-N-acetyl-(N-acetylglucosaminyl)muramoyl-L-alanyl-D-gamma-glutamyl-L-lysyl-D-alanyl-D-alanine(3-)

KEGG C05893; ChEBI 60033; BiGG uaaGgla

Formed in:
- UDP-N-acetylglucosamine + MurAc(oyl-L-Ala-D-gamma-Glu-L-Lys-D-Ala-D-Ala)-diphospho- undecaprenol <=> UDP + H+ + Undecaprenyl-diphospho-N-acetylmuramoyl-(N-acetylglucosamine)-L-alanyl-gamma-D-glutamyl-L-lysyl-D-alanyl-D-alanine (rxn03933, EC 2.4.1.227)
- Bactoprenyl diphosphate => Undecaprenyl-diphospho-N-acetylmuramoyl-(N-acetylglucosamine)-L-alanyl-gamma-D-glutamyl-L-lysyl-D-alanyl-D-alanine (rxn07070, EC 2.4.1.129)
Consumed in:
- ATP + NH3 + Undecaprenyl-diphospho-N-acetylmuramoyl-(N-acetylglucosamine)-L-alanyl-gamma-D-glutamyl-L-lysyl-D-alanyl-D-alanine <=> ADP + Phosphate + H+ + Undecaprenyl-diphospho-N-acetylmuramoyl-(N-acetylglucosamine)-L-alanyl-D-isoglutaminyl-L-lysyl-D-alanyl-D-alanine (rxn03407, EC 6.3.5.-)
- Undecaprenyl-diphospho-N-acetylmuramoyl-(N-acetylglucosamine)-L-alanyl-gamma-D-glutamyl-L-lysyl-D-alanyl-D-alanine <=> H+ + Bactoprenyl diphosphate + peptidoglycan subunit (for Mycobacterium tuberculosis) (rxn10779)
- Undecaprenyl-diphospho-N-acetylmuramoyl-(N-acetylglucosamine)-L-alanyl-gamma-D-glutamyl-L-lysyl-D-alanyl-D-alanine <=> Bactoprenyl diphosphate + peptidoglycan-subunit--for-Mycobacterium-tuberculosis-TB2 (rxn13532)
- Undecaprenyl-diphospho-N-acetylmuramoyl-(N-acetylglucosamine)-L-alanyl-gamma-D-glutamyl-L-lysyl-D-alanyl-D-alanine + L-Alanyl-tRNA <=> H+ + tRNA(Ala) + Undecaprenyl-diphospho-N-acetylmuramoyl-(N-acetylglucosamine)-L-alanyl-gamma-D-glutamyl-L-lysyl-(L-alanyl)-D-alanyl-D-alanine (rxn13996, EC 2.3.2.10)
- H2O + ATP + L-Glutamine + Undecaprenyl-diphospho-N-acetylmuramoyl-(N-acetylglucosamine)-L-alanyl-gamma-D-glutamyl-L-lysyl-D-alanyl-D-alanine <=> ADP + Phosphate + L-Glutamate + H+ + Undecaprenyl-diphospho-N-acetylmuramoyl-(N-acetylglucosamine)-L-alanyl-D-isoglutaminyl-L-lysyl-D-alanyl-D-alanine (rxn14368, EC 6.3.5.-)
- Undecaprenyl-diphospho-N-acetylmuramoyl-(N-acetylglucosamine)-L-alanyl-gamma-D-glutamyl-L-lysyl-D-alanyl-D-alanine + [GlcNAc-(1->4)-Mur2Ac(oyl-L-Ala-gamma-D-Glu-L-Lys-D-Ala-D-Ala)](n)-di-trans,octa-cis-undecaprenyl diphosphate <=> H+ + Bactoprenyl diphosphate + [GlcNAc-(1->4)-Mur2Ac(oyl-L-Ala-gamma-D-Glu-L-Lys-D-Ala-D-Ala)](n+1)-di-trans-octa-cis-undecaprenyl diphosphate (rxn49566)
- ATP + Undecaprenyl-diphospho-N-acetylmuramoyl-(N-acetylglucosamine)-L-alanyl-gamma-D-glutamyl-L-lysyl-D-alanyl-D-alanine <=> ADP + beta-D-GlcNAc-(1->4)-Mur2Ac(oyl-L-Ala-gamma-D-O-P-Glu-L-Lys-D-Ala-D-Ala)-di-trans,octa-cis-undecaprenyl diphosphate (rxn54669)